7,8-dihydroneopterin triphosphate biosynthesis in Mycobacterium tuberculosis (strain ATCC 25618 / H37Rv)

Class: Cofactor biosynthesis

Sub-pathway: 7,8-dihydroneopterin triphosphate from GTP
Step 1 of 1: GTP cyclohydrolase 1, gene folE (Rv3609c), UniProt P9WN57, EC 3.5.4.16
  GTP + H2O = 7,8-dihydroneopterin 3'-triphosphate + formate + H(+) [RHEA:17473]
